Tricarboxylic acid cycle in Escherichia coli O157:H7

Class: Carbohydrate metabolism

Member: Succinate dehydrogenase cytochrome b556 subunit, gene sdhC (Z0875), UniProt P69055
  Cofactors: heme
  Location: Cell inner membrane; Multi-pass membrane protein
  Function: Membrane-anchoring subunit of succinate dehydrogenase (SDH).
Member: Succinate dehydrogenase hydrophobic membrane anchor subunit, gene sdhD (Z0876), UniProt Q8X9A9
  Cofactors: heme
  Location: Cell inner membrane; Multi-pass membrane protein
  Function: Membrane-anchoring subunit of succinate dehydrogenase (SDH).

Sub-pathway: succinate from succinyl-CoA (ligase route)
Step 1 of 1: Succinate--CoA ligase [ADP-forming] subunit beta, gene sucC (Z0882), UniProt P0A838, EC 6.2.1.5
  succinyl-CoA + ADP + phosphate => succinate + ATP + CoA [RHEA:17661]
  succinyl-CoA + GDP + phosphate => GTP + succinate + CoA [RHEA:22120]
  Cofactors: Mg(2+)
  Function: Succinyl-CoA synthetase functions in the citric acid cycle (TCA), coupling the hydrolysis of succinyl-CoA to the synthesis of either ATP or GTP and thus represents the only step of substrate-level phosphorylation in the TCA. The beta subunit provides nucleotide specificity of the enzyme and binds the substrate succinate, while the binding sites for coenzyme A and phosphate are found in the alpha subunit.
  Evidence for the pathway: by sequence model
Step 1 of 1: Succinate--CoA ligase [ADP-forming] subunit alpha, gene sucD (Z0883), UniProt P0AGF1, EC 6.2.1.5
  succinyl-CoA + ADP + phosphate => succinate + ATP + CoA [RHEA:17661]
  succinyl-CoA + GDP + phosphate => GTP + succinate + CoA [RHEA:22120]
  Evidence for the pathway: by sequence model

Sub-pathway: fumarate from succinate (bacterial route)
Step 1 of 1: Succinate dehydrogenase flavoprotein subunit, gene sdhA (Z0877), UniProt P0AC43, EC 1.3.5.1
  a quinone + succinate = fumarate + a quinol [RHEA:40523]
  Cofactors: FAD
  Location: Cell inner membrane; Peripheral membrane protein; Cytoplasmic side
  Evidence for the pathway: by similarity

Sub-pathway: (S)-malate from fumarate
Step 1 of 1: Fumarate hydratase class I, aerobic, gene fumA (Z2615), UniProt Q8X4P8, EC 4.2.1.2, 5.3.2.2
  (S)-malate = fumarate + H2O [RHEA:12460]
  oxaloacetate = enol-oxaloacetate [RHEA:16021]
  Cofactors: [4Fe-4S] cluster
  Function: Catalyzes the reversible hydration of fumarate to (S)-malate. Functions as an aerobic enzyme in the direction of malate formation as part of the citric acid cycle. Accounts for about 80% of the fumarase activity when the bacteria grow aerobically. To a lesser extent, also displays D-tartrate dehydratase activity in vitro, but is not able to convert (R)-malate, L-tartrate or meso-tartrate. Can also catalyze the isomerization of enol- to keto-oxaloacetate.
  Evidence for the pathway: by similarity
Step 1 of 1: Fumarate hydratase class II, gene fumC (Z2614), UniProt Q8X769, EC 4.2.1.2
  (S)-malate = fumarate + H2O [RHEA:12460]
  Location: Cytoplasm
  Function: Involved in the TCA cycle. Catalyzes the stereospecific interconversion of fumarate to L-malate.
  Evidence for the pathway: by sequence model

Sub-pathway: oxaloacetate from (S)-malate (quinone route)
Step 1 of 1: Malate:quinone oxidoreductase, gene mqo (Z3468), UniProt Q8XE45, EC 1.1.5.4
  (S)-malate + a quinone = a quinol + oxaloacetate [RHEA:46012]
  Cofactors: FAD
  Evidence for the pathway: by sequence model

Sub-pathway: isocitrate from oxaloacetate
Step 2 of 2: 2-methylcitrate dehydratase, gene prpD (Z0429), UniProt Q8X693, EC 4.2.1.79, 4.2.1.3
  (2S,3S)-2-methylcitrate = 2-methyl-cis-aconitate + H2O [RHEA:17725]
  citrate = D-threo-isocitrate [RHEA:10336]
  Evidence for the pathway: by similarity
